prkcsh (ZFIN:ZDB-GENE-040426-770)
Organism: Danio rerio
Type: Gene Ontology causal activity model

Annotated activities:
- prkcsh acts causally upstream of or within pronephros development [genetic interaction: PMID 19801576]
- prkcsh acts causally upstream of or within liver development [mutant phenotype: PMID 23668934]
Other statements:
- prkcsh (located in endoplasmic reticulum) [sequence similarity: PMID 19801576]